An enzyme

## Reaction
* L-cysteate = taurine + CO2

## Reactions in KEGG
* L-Cysteate <=> Taurine + CO2 (R01682)

## Substrates
* L-cysteate

## Products
* taurine; CO2

This enzyme is L-cysteate decarboxylase.
EC 4.1.1.122
Class: Lyases > Carbon-carbon lyases > Carboxy-lyases
Systematic name: L-cysteate carboxy-lyase (taurine-forming)
Also called: CAD

## Comment
* Requires pyridoxal 5'-phosphate. The enzyme, characterized from chicken, is specific for L-cysteate and has poor activity with 3-sulfino-L-alanine. cf. EC 4.1.1.29, sulfinoalanine decarboxylase.

## History
* EC 4.1.1.122 created 2022

## References
* Malatesta M et al. Birth of a pathway for sulfur metabolism in early amniote evolution. Nat Ecol Evol 4:1239-1246 (2020) PMID:32601391
